MNXR203618: reaction in the MetaNetX namespace

Reaction: CDP + dTDP = CTP + dTMP
Mass and charge balanced.
Compounds:
- CDP (MNXM1102191; chebi:58069), C9H12N3O11P2, charge -3, SMILES NC1=NC(=O)N([C@@H]2O[C@H](COP(=O)([O-])OP(=O)([O-])[O-])[C@@H](O)[C@H]2O)C=C1
- dTDP (MNXM152; chebi:58369), C10H13N2O11P2, charge -3, SMILES CC1=CN([C@H]2C[C@H](O)[C@@H](COP(=O)([O-])OP(=O)([O-])[O-])O2)C(=O)NC1=O
- CTP (MNXM1103718; chebi:37563), C9H12N3O14P3, charge -4, SMILES NC1=NC(=O)N([C@@H]2O[C@H](COP(=O)([O-])OP(=O)([O-])OP(=O)([O-])[O-])[C@@H](O)[C@H]2O)C=C1
- dTMP (MNXM257; chebi:63528), C10H13N2O8P, charge -2, SMILES CC1=CN([C@H]2C[C@H](O)[C@@H](COP(=O)([O-])[O-])O2)C(=O)NC1=O

The same reaction in each source database:
- Rhea 82687: dTMP + CTP = CDP + dTDP
